Pathway: 3-deoxy-D-manno-octulosonate biosynthesis
Organism: Xanthomonas oryzae pv. oryzae (strain MAFF 311018)

Class: Carbohydrate biosynthesis

Sub-pathway: 3-deoxy-D-manno-octulosonate from D-ribulose 5-phosphate
Step 2 of 3: 2-dehydro-3-deoxyphosphooctonate aldolase, gene kdsA (XOO2816), UniProt Q2P1K6, EC 2.5.1.55
  D-arabinose 5-phosphate + phosphoenolpyruvate + H2O = 3-deoxy-alpha-D-manno-2-octulosonate-8-phosphate + phosphate [RHEA:14053]
  Location: Cytoplasm
  Evidence for the pathway: by sequence model
